Enzyme: CIPK25
Organism: Arabidopsis thaliana
Source: iPTMnet
Note: the organism is that of the substrates

Substrates (phosphorylation sites) (1):
- CIPK25 (CBL-interacting protein kinase 25): T201 (RLIMS-P); PMID 30239807
